MNXR200250: reaction in the MetaNetX namespace

Reaction: a [CorI non-ribosomal peptide synthase/polyketide synthase hybrid protein] + [CorI NRPS/PKS] intermediate II + H(+) = glycyl-[CorI NRPS/PKS] + [CorI NRPS/PKS] intermediate I
Mass and charge balanced.
EC numbers: 2.3.1

The same reaction in each source database:
- MetaCyc RXN-23744: [CorI NRPS/PKS] intermediate I + glycyl-[CorI NRPS/PKS] => [CorI NRPS/PKS] intermediate II + a [CorI non-ribosomal peptide synthase/polyketide synthase hybrid protein] + H+
